# IL5RA (interleukin 5 receptor subunit alpha)

Organism: Homo sapiens
Source: PhosphoSitePlus regulatory sites

Modified sites with a known effect (2):
- K379 ubiquitylation: FPPIPAPkSNIKDLF | function: protein degradation | process: cell differentiation, inhibited | note: translocation to and degradation in lysosomes, March2/3 negatively regulates eosinophil maturation, March2/3 de?ciency promotes eosinophilic airway in?ammation | PMID 35982175
- K383 ubiquitylation: PAPKSNIkDLFVTTN | function: protein degradation | process: cell differentiation, inhibited | note: translocation to and degradation in lysosomes, March2/3 negatively regulates eosinophil maturation, March2/3 de?ciency promotes eosinophilic airway in?ammation | PMID 35982175

Protein type: Membrane protein, integral; Receptor, cytokine
UniProt: Q01344
